Pathway figure: Therapeutic mechanisms of SOP on autoimmune-mediated hepatic damage
Paper: Sophoricoside attenuates autoimmune-mediated liver injury through the regulation of oxidative stress and the NF-κB signaling pathway. Yu Chen, et al. Int J Mol Med. 2023 Sep;52(3). PMC10555480, F8

Caption: Schematic diagram of the therapeutic mechanisms of SOP on autoimmune-mediated hepatic damage. SOP ameliorates autoimmune-mediated hepatitis via inhibition of oxidative stress and NF-κB signaling pathway activation in hepatocytes. SOP, sophoricoside; MDA, malondialdehyde; T-AOC, total antioxidant capacity; GSH-Px, glutathione peroxidase; ROS, reactive oxygen species
